ADGRV1
Organism: Homo sapiens

Complexes listed under this subunit:
1. USH2 complex: USH2A, ADGRV1, PDZD7, WHRN [CORUM, ComplexPortal; PMID 33193648, 14755292, 25406310]